Reaction catalysed:
- a 27-hydroxysterol + UDP-alpha-D-glucose = a sterol 27-beta-D-glucoside + UDP + H(+)
Rhea reactions: a 27-hydroxysterol + UDP-alpha-D-glucose = a sterol 27-beta-D-glucoside + UDP + H(+) (RHEA:73843); 17alpha-hydroxywithaferin A + UDP-alpha-D-glucose = 17alpha-sitoindoside IX + UDP + H(+) (RHEA:73847); 27-hydroxywithanone + UDP-alpha-D-glucose = withanone 27-O-beta-D-glucoside + UDP + H(+) (RHEA:73851); 5alpha,6beta,17alpha,27-tetrahydroxywithanolide + UDP-alpha-D-glucose = 5alpha,6beta,17alpha-trihydroxywithanolide 27-O-beta-D-glucoside + UDP + H(+) (RHEA:73855)

This is EC 2.4.1.385, sterol 27-beta-glucosyltransferase.
Class: Transferases (EC 2.-.-.-) > Glycosyltransferases (EC 2.4.-.-) > Hexosyltransferases (EC 2.4.1.-)
Comments:
- The enzyme, isolated from the plant Withania somnifera (ashwagandha), transfers D-glucose to a beta-hydroxyl group present at the C-27 position in sterols/withanolides, provided the substrate possesses a 17alpha-OH group.
- Natural substrates are 17alpha-hydroxywithaferin A, 27beta-hydroxywithanone, and 5alpha,6beta,17alpha,27beta-tetrahydroxywithanolide.
- The enzyme's activity with withanolide A and withanolide U, which lack a 17alpha-hydroxyl group, suggests it may also be able to glucosylate the C-20 beta-OH position, although this has not been verified yet.
- The enzyme does not glucosylate sterols at the C-3 position.
